Organism: Caldivirga maquilingensis (strain ATCC 700844 / DSM 13496 / JCM 10307 / IC-167)

Sub-pathway: dUMP from dCTP (dUTP route)
Step 1 of 2: dCTP deaminase, gene dcd (Cmaq_0525), UniProt A8MC64, EC 3.5.4.13
  dCTP + H2O + H(+) = dUTP + NH4(+) [RHEA:22680]
  Function: Catalyzes the deamination of dCTP to dUTP.
  Evidence for the pathway: by sequence model

Pathway: dUMP biosynthesis (pyrimidine metabolism) in Caldivirga maquilingensis (strain ATCC 700844 / DSM 13496 / JCM 10307 / IC-167).
